Caption: Lipid and FA modulation in Vitis vinifera cv. Regent at first hours upon infection with P. viticola. Fatty acids role in lipid signalling pathway, by phospholipases action, in plant defence mechanisms, upon its release from lipids, serving as signalling molecules or as substrate for oxylipins biosynthesis. Abbreviations: (9S,13S)-12-oxo-cis-10,15-phytodienoic acid (9S,13S/cis(+)-OPDA), 12,13-epoxy-9-Z,11,15-Z-octadecatrienoic acid (12,13-EOT), 13S-hydroperoxy-(9Z,11E,15)-octadecatrienoic acid (13-HPOT), (+)-7-iso-jasmonic acid ((+)-7-iso-JA), (−)-jasmonic acid ((−)-JA), abscisic acid (ABA), allene oxide cyclase (AOC), allene oxide synthase (AOS), azelaic acid (AzA), oleic acid (C18:1), linoleic acid (C18:2), α-linolenic acid (C18:3), calcium (Ca2+), diacylglycerol (DAG), di–galactosyldiacylglycerol (DGDG), diacylglycerol kinase (DGK), fatty acids desaturases 6/7/8 (FAD 6/7/8), inositol triphosphate (IP3), jasmonates-amide synthetase (JAR1), lipoxygenase 2 (LOX2), mono–galactosyldiacylglycerol (MGDG), nitric oxide (NO), phosphatidic acid (PA), phosphatidylcholine (PC), phosphatidylethanolamine (PE), phosphatidilglycerol (PG), phosphatidylinositol (PI), phosphatidylinositol 4,5-bisphosphate (PIP2), phospholipase C (PLC), phospholipase D (PLD), monocarboxylic acid 9-oxononanoic acid (ONA), oxophytodienoate reductase 3 (OPR3), reactive oxygen species (ROS), salicylic acid (SA), systemic acquired resistance (SAR).
Paper: The interplay between membrane lipids and phospholipase A family members in grapevine resistance against Plasmopara viticola. Gonçalo Laureano, et al. Sci Rep. 2018;8:14538. PMC6162203, F8
Pathway figure: Lipid and FA modulation in Vitis vinifera cv
